EC 1.2.1.94: farnesal dehydrogenase (BRENDA)
Synonyms: AaALDH3-1, aldehyde dehydrogenase 3, ALDH3, farnesal dehydrogenase, farnesal dehydrogenase, NAD+
MetaCyc pathways: beta myrcene degradation; geraniol and nerol degradation; juvenile hormone III biosynthesis I; juvenile hormone III biosynthesis II; octane oxidation
KEGG pathways: Biosynthesis of secondary metabolites; Geraniol degradation
BRENDA pathways: octane oxidation

Protein:
- Manduca sexta, Cyperus iria, Persicaria minor [Baker 1983, Bede 2001, Seman-Kamarulzaman 2016]
- Dengue mosquito; Aedes aegypti, Aedes aegypti Rockefeller [Rivera-Perez 2013a]
- Q16MV5, Q16MV6, Q16MV7; Aedes aegypti, Aedes aegypti Rockefeller [Rivera-Perez 2013b]

Natural substrates and products:
- (2E,6E)-farnesal + NAD+ + H2O -> (2E,6E)-farnesoate + NADH + 2 H+; Cyperus iria [Bede 2001]
- (2E,6E)-farnesal + NAD+ + H2O -> (2E,6E)-farnesoate + NADH + 2 H+ (substrate specificity for the 2E-isomer); Manduca sexta [Baker 1983]
- (2E,6E)-farnesal + NAD+ + H2O -> (2E,6E)-farnesoic acid + NADH + 2 H+; Aedes aegypti, Aedes aegypti Rockefeller [Rivera-Perez 2013b]
- (2E,6E)-farnesal + NAD+ -> (2E,6E)-farnesoate + NADH + 2 H+ (NADP+ can not substitute NAD+, AaALDH3-1-PC has the highest activity with farnesal, AaALDH3-1 is mainly responsible for the conversion of farnesal to farnesoic acid; product: reaction products analyzed by LC-MS and identified based on the diagnostic ions); Aedes aegypti, Aedes aegypti Rockefeller [Rivera-Perez 2013a]

Substrates and products:
- AaALDH3s oxidizes farnesal to FA in the presence of NAD+, and NADP+ cannot substitute for NAD+. AaALDH3-1-PC has the highest activity with farnesal. All of the AaALDH3-1 enzyme splice variants oxidize octanal and decanal with the exception of AaALDH3-1-PA which does not have activity with decanal; Aedes aegypti, Aedes aegypti Rockefeller [Rivera-Perez 2013b]
- no activity with NADP+; Aedes aegypti, Aedes aegypti Rockefeller [Rivera-Perez 2013a]
- no activity with the (2Z,6E)-farnesal; Manduca sexta [Baker 1983]
- (2E,6E)-farnesal + NAD+ + H2O -> (2E,6E)-farnesoate + NADH + 2 H+; Persicaria minor [Seman-Kamarulzaman 2016]
- (2E,6E)-farnesal + NAD+ + H2O -> (2E,6E)-farnesoic acid + NADH + H+; Aedes aegypti [Rivera-Perez 2013a]
- alpha-methyl-cinnamaldehyde + NAD+ + H2O -> alpha-methyl-cinnamic acid + NADH + 2 H+ (31% of the activity with farnesal); Persicaria minor [Seman-Kamarulzaman 2016]
- citral + NAD+ + H2O -> 3,7-dimethyl-2,6-octadienoate + NADH + 2 H+ (27% of the activity with farnesal); Persicaria minor [Seman-Kamarulzaman 2016]
- decanal + NAD+ + H2O -> decanoic acid + NADH + 2 H+; Aedes aegypti, Aedes aegypti Rockefeller [Rivera-Perez 2013b]
- decanal + NAD+ + H2O -> decanoic acid + NADH + H+; Aedes aegypti, Aedes aegypti Rockefeller [Rivera-Perez 2013a]
- decanal + NAD+ + H2O -> decanoic acid + NADH + H+ (product: reaction products analyzed by LC-MS and identified based on the diagnostic ions); Aedes aegypti, Aedes aegypti Rockefeller [Rivera-Perez 2013a]
- octanal + NAD+ + H2O -> octanoic acid + NADH + 2 H+; Aedes aegypti, Aedes aegypti Rockefeller [Rivera-Perez 2013b]
- octanal + NAD+ + H2O -> octanoic acid + NADH + H+; Aedes aegypti, Aedes aegypti Rockefeller [Rivera-Perez 2013a]
- octanal + NAD+ -> octanoic acid + NADH (product: reaction products analyzed by LC-MS and identified based on the diagnostic ions); Aedes aegypti [Rivera-Perez 2013a]
- trans-cinnamaldehyde + NAD+ + H2O -> trans-cinnamic acid + NADH + 2 H+ (33% of the activity with farnesal); Persicaria minor [Seman-Kamarulzaman 2016]

Cofactors:
- AaALDH3s oxidizes farnesal to FA in the presence of NAD+, and NADP+ cannot substitute for NAD+; Aedes aegypti [Rivera-Perez 2013b]
- no activity with NADP+; Manduca sexta [Baker 1983]
- NAD+; Aedes aegypti, Persicaria minor [Rivera-Perez 2013a, Seman-Kamarulzaman 2016]
- NAD+ (could not be substituted by NADP+); Aedes aegypti [Rivera-Perez 2013a]
- NAD+ (dependent on); Manduca sexta, Cyperus iria, Aedes aegypti [Baker 1983, Bede 2001, Rivera-Perez 2013b]

Activators (+):
- farnesal (massive accumulation of the potentially toxic farnesal can stimulate the activity of a farnesal reductase or another enzyme that could convert farnesal back into farnesol); Aedes aegypti [Rivera-Perez 2013a]
- NAD+; Manduca sexta [Baker 1983]

Inhibitors (-):
- 1,10-phenanthroline (0.1 mM, 15% residual activity); Persicaria minor [Seman-Kamarulzaman 2016]
- 4-chloromercuribenzoate (0.1 mM, 21% residual activity); Persicaria minor [Seman-Kamarulzaman 2016]
- Ag+ (0.1 mM, no residual activity); Persicaria minor [Seman-Kamarulzaman 2016]
- Ca2+ (0.1 mM, 2% residual activity); Persicaria minor [Seman-Kamarulzaman 2016]
- Cu2+ (0.1 mM, no residual activity); Persicaria minor [Seman-Kamarulzaman 2016]
- Fe3+ (0.1 mM, 15% residual activity); Persicaria minor [Seman-Kamarulzaman 2016]
- iodoacetamide (0.1 mM, 32% residual activity); Persicaria minor [Seman-Kamarulzaman 2016]
- Li+ (0.1 mM, 26% residual activity); Persicaria minor [Seman-Kamarulzaman 2016]
- Sodium azide (0.1 mM, 20% residual activity); Persicaria minor [Seman-Kamarulzaman 2016]

KM:
- 0.13 mM for (2E,6E)-farnesal (pH 9.5, 35°C); Persicaria minor [Seman-Kamarulzaman 2016]
- 0.31 mM for NAD+ (pH 9.5, 35°C); Persicaria minor [Seman-Kamarulzaman 2016]
- 0.69 mM for citral (pH 9.5, 35°C); Persicaria minor [Seman-Kamarulzaman 2016]
- 0.86 mM for trans-cinnamaldehyde (pH 9.5, 35°C); Persicaria minor [Seman-Kamarulzaman 2016]
- 1.28 mM for alpha-methyl-cinnamaldehyde (pH 9.5, 35°C); Persicaria minor [Seman-Kamarulzaman 2016]

Specific activity:
- no activity of AaALDH3-1-PA with decanal, no activity of AaALDH3-1-PA, AaALDH3-1-PD, and AaALDH3-2 with NADP+; Aedes aegypti [Rivera-Perez 2013a]
- 103.7 µmol/min/mg (recombinant AaALDH3-1-PD with decanal as substrate, pH 9.5 and 37°C); Aedes aegypti [Rivera-Perez 2013a]
- 116.8 µmol/min/mg (recombinant AaALDH3-1-PB with octanal as substrate, pH 9.5 and 37°C); Aedes aegypti [Rivera-Perez 2013a]
- 132.5 µmol/min/mg (recombinant AaALDH3-2 with decanal as substrate, pH 9.5 and 37°C); Aedes aegypti [Rivera-Perez 2013a]
- 152.7 µmol/min/mg (recombinant AaALDH3-1-PA with octanal as substrate, pH 9.5 and 37°C); Aedes aegypti [Rivera-Perez 2013a]
- 168.1 µmol/min/mg (recombinant AaALDH3-1-PD with octanal as substrate, pH 9.5 and 37°C); Aedes aegypti [Rivera-Perez 2013a]
- 203.9 µmol/min/mg (recombinant AaALDH3-2 with octanal as substrate, pH 9.5 and 37°C); Aedes aegypti [Rivera-Perez 2013a]
- 209.2 µmol/min/mg (recombinant AaALDH3-2 with farnesal as substrate, pH 9.5 and 37°C); Aedes aegypti [Rivera-Perez 2013a]
- 214.6 µmol/min/mg (recombinant AaALDH3-1-PC with octanal as substrate, pH 9.5 and 37°C); Aedes aegypti [Rivera-Perez 2013a]
- 268 µmol/min/mg (recombinant AaALDH3-1-PD with farnesal as substrate, pH 9.5 and 37°C); Aedes aegypti [Rivera-Perez 2013a]
- 269.1 µmol/min/mg (recombinant AaALDH3-1-PB with farnesal as substrate, pH 9.5 and 37°C); Aedes aegypti [Rivera-Perez 2013a]
- 272.9 µmol/min/mg (recombinant AaALDH3-1-PA with farnesal as substrate, pH 9.5 and 37°C); Aedes aegypti [Rivera-Perez 2013a]
- 287.1 µmol/min/mg (recombinant AaALDH3-1-PB with decanal as substrate, pH 9.5 and 37°C); Aedes aegypti [Rivera-Perez 2013a]
- 362.4 µmol/min/mg (recombinant AaALDH3-1-PC with decanal as substrate, pH 9.5 and 37°C); Aedes aegypti [Rivera-Perez 2013a]
- 468.2 µmol/min/mg (recombinant AaALDH3-1-PC with farnesal as substrate, pH 9.5 and 37°C); Aedes aegypti [Rivera-Perez 2013a]
- 7.08 µmol/min/mg (recombinant AaALDH3-1-PB with farnesal and NADP+ as substrate, pH 9.5 and 37°C); Aedes aegypti [Rivera-Perez 2013a]
- 7.13 µmol/min/mg (recombinant AaALDH3-1-PC with farnesal and NADP+ as substrate, pH 9.5 and 37°C); Aedes aegypti [Rivera-Perez 2013a]

Function:
- evolution (the enzyme is a member of the NAD+-dependent class 3 ALDH family of the aldehyde dehydrogenase superfamily); Aedes aegypti [Rivera-Perez 2013b]
- malfunction (reduction of AaALDH3 activity results in accumulation of farnesal and conversion back to farnesol that leaks outside the corpora allata); Aedes aegypti [Rivera-Perez 2013b]
- metabolism (in the juvenile hormone JH III biosynthesis in insects, the alcohol farnesol, generated by the removal of diphosphate from farnesyl diphosphate, undergoes oxidation to the aldehyde (farnesal) and then to the acid (farnesoic acid). These steps are catalyzed by one or two NAD+-dependent dehydrogenase(s), JH III biosynthesis pathway, overview); Cyperus iria [Bede 2001]
- metabolism (the enzyme is a biosynthetic enzyme of the juvenile hormone JH pathway); Aedes aegypti [Rivera-Perez 2013b]
- physiological function (results suggest that in the female Dengue mosquito Aedes aegypti, AaALDH3 enzyme plays a critical role in the regulation of juvenile hormone biosynthesis after blood feeding); Aedes aegypti [Rivera-Perez 2013a]
- physiological function (the enzyme is a fatty aldehyde dehydrogenase (AaALDH3), NAD+-dependent class 3 ALDH, that oxidizes farnesal into farnesoic acid in the corpora allata of mosquitoes. In corporae allatae of blood-fed females, the low catalytic activity of AaALDH3 limits the flux of precursors and causes a remarkable increase in the pool of farnesal with a decrease in farnesoic acid and juvenile hormone synthesis. The accumulation of the potentially toxic farnesal stimulates the activity of a reductase that converts farnesal back into farnesol, resulting in farnesol leaking out of the corpora allata. Enzyme AaALDH3 plays a key role in the regulation of juvenile hormone synthesis in blood-fed females and mosquitoes seem to have developed a trade-off system to balance the key role of farnesal as a juvenile hormone precursor with its potential toxicity); Aedes aegypti [Rivera-Perez 2013b]
- physiological function (the enzyme plays a key role in the regulation of juvenile hormone synthesis in blood-fed mosquito females); Aedes aegypti [Rivera-Perez 2013a]

Expression:
- down-regulated (injection of dsRNAs resulted in a approx. 80% significant reduction of AaALDH3-1 and AaALDH3-2 mRNAs, treatment with dsRNA for the AaALDH3-1 gene results in stronger reductions of farnesoic acid and juvenile hormone than treatment with dsRNA for the AaALDH3-2 gene); Aedes aegypti [Rivera-Perez 2013a]
- up-regulated (in the presence of an excess of farnesal and NAD+, highly active glands produces 10 times more farnesoic acid than suppressed glands, 24 h after blood feeding); Aedes aegypti [Rivera-Perez 2013a]

Localisation:
- the enzyme is found in all fractions of the cell; Manduca sexta [Baker 1983]
- soluble; Manduca sexta [Baker 1983]

Source tissue:
- AaALDH3-2 gene has comparatively lower levels of transcript; Aedes aegypti [Rivera-Perez 2013a]
- not in corpus cardiacum; Manduca sexta [Baker 1983]
- the enzyme shows tissue and developmental-stage-specific splice variants; Aedes aegypti [Rivera-Perez 2013b]
- the enzyme shows tissue and developmental-stage-specific splice variants, determination of transcript abundance for the AaALDH3 genes quantified by quantitative PCR; Aedes aegypti [Rivera-Perez 2013b]
- the enzyme shows tissue and developmental-stage-specific splice variants, determination of transcript abundance for the AaALDH3 genes, including the splice variants (RA, RB, RC and RD), quantified by quantitative PCR; Aedes aegypti [Rivera-Perez 2013b]
- aorta; Manduca sexta [Baker 1983]
- corpora allata; Aedes aegypti [Rivera-Perez 2013a]
- corpora allata (AaALDH3 enzyme activity, as well as the concentrations of farnesol, farnesal and farnesoic acid are different in corporae allatae of sugar and blood-fed females); Aedes aegypti [Rivera-Perez 2013b]
- corpus allatum; Manduca sexta [Baker 1983]
- corpus allatum (presents the five transcripts, with their relative proportions changing during development); Aedes aegypti [Rivera-Perez 2013a]
- hindgut (AaALDH3-1-RC transcript abundance, quantified by qPCR); Aedes aegypti [Rivera-Perez 2013a]
- leaf; Persicaria minor [Seman-Kamarulzaman 2016]
- malpighian tubule (AaALDH3-1-RB transcript abundance, quantified by qPCR); Aedes aegypti [Rivera-Perez 2013a]
- nervous system (AaALDH3-1-RD transcript abundance, quantified by qPCR); Aedes aegypti [Rivera-Perez 2013a]
- ovary (AaALDH3-1-RA transcript abundance, quantified by qPCR); Aedes aegypti [Rivera-Perez 2013a]

Variants:
- specific target sequences for dsRNA synthesis are designed for each splice variant of AaALDH3-1 by selecting regions in the splice variant-specific exons. dsRNA for AaALDH3-2 as well as dsRNA against a common region to all splice variants of AaALDH3-1 (AaALDH3-1-RA, AaALDH3-1-RB, AaALDH3-1-RC, AaALDH3-1-RD) are also designed. Specificity and efficiency of AaALDH3-1 dsRNAi, specificity of silencing the AaALDH3-1-RC variant, only AaALDH3-1-RC transcripts are depleted; Aedes aegypti [Rivera-Perez 2013b]
- target sequences for dsRNA synthesis are designed for each splice variant of AaALDH3-1 by selecting regions in the splice variant-specific exons. dsRNA for AaALDH3-2 as well as dsRNA against a common region to all splice variants of AaALDH3-1 (AaALDH3-1-RA, AaALDH3-1-RB, AaALDH3-1-RC, AaALDH3-1-RD) are also designed; Aedes aegypti [Rivera-Perez 2013b]

Subunits:
- monomer (1 * 70000, SDS-PAGE); Persicaria minor [Seman-Kamarulzaman 2016]

Molecular weight:
- 70000 Da (1 * 70000, SDS-PAGE); Persicaria minor [Seman-Kamarulzaman 2016]

pH optimum:
- 9.5; Persicaria minor [Seman-Kamarulzaman 2016]
- 9.5 (assay at); Aedes aegypti [Rivera-Perez 2013b]

Temperature optimum:
- 35 °C; Persicaria minor [Seman-Kamarulzaman 2016]
- 37 °C (assay at); Aedes aegypti [Rivera-Perez 2013b]

Temperature range:
- 45 °C (rapid inactivation above); Persicaria minor [Seman-Kamarulzaman 2016]

pI:
- 6.6 (isoelectric focusing); Persicaria minor [Seman-Kamarulzaman 2016]

Organic solvents:
- hexane (enzyme inactivation at about 40% v/v hexane); Aedes aegypti [Rivera-Perez 2013b]

Cloning:
- expressed in Escherichia coli; Aedes aegypti [Rivera-Perez 2013a]
- five recombinant His-tagged AaALDH3s, representing AaALDH3-2 and the 4 splice variants of AaALDH3-1, PA, PB, PC, PD, overexpressed in Escherichia coli; Aedes aegypti [Rivera-Perez 2013a]
- gene AaALDH3-1, DNA and amino acid sequence determination and analysis, phylogenetic analysis, the enzyme shows tissue and developmental-stage-specific splice variants, four splice variants of AaALDH3-1 (PA, PB, PC and PD), recombinant expression of His-tagged enzyme in Escherichia coli, quantitative real-time PCR enzyme expression analysis; Aedes aegypti [Rivera-Perez 2013b]
- gene AaALDH3-2, DNA and amino acid sequence determination and analysis, phylogenetic analysis, the enzyme shows tissue and developmental-stage-specific splice variants; Aedes aegypti [Rivera-Perez 2013b]
- gene AaALDH3-2, DNA and amino acid sequence determination and analysis, phylogenetic analysis, the enzyme shows tissue and developmental-stage-specific splice variants, determination of transcript abundance for the AaALDH3 genes quantified by quantitative PCR; Aedes aegypti [Rivera-Perez 2013b]

Names used:
- AaALDH3; Aedes aegypti [Rivera-Perez 2013b]
- AaALDH3-1; Aedes aegypti [Rivera-Perez 2013a, Rivera-Perez 2013b]
- AaALDH3-2; Aedes aegypti [Rivera-Perez 2013b]
- AaeL_AAEL012161; Aedes aegypti [Rivera-Perez 2013b]
- AaeL_AAEL012162; Aedes aegypti [Rivera-Perez 2013b]
- AaeL_AAEL012165; Aedes aegypti [Rivera-Perez 2013b]
- aldehyde dehydrogenase 3; Aedes aegypti [Rivera-Perez 2013a]
- ALDH3; Aedes aegypti [Rivera-Perez 2013a]
- farnesal dehydrogenase; Manduca sexta [Baker 1983]
- farnesal dehydrogenase, NAD+; Cyperus iria [Bede 2001]
- NAD+-dependent class 3 ALDH; Aedes aegypti [Rivera-Perez 2013b]

References:
[Baker 1983] Baker, F.C.; MAuchamp, B.; Tsai, L.W.; Schooley, D.A. Farnesol and farnesal dehydrogenase(s) in corpora allata of the tobacco hornworm moth, Manduca sexta (1983), J. Lipid Res., 24, 1586-1594.
[Bede 2001] Bede, J.C.; Teal, P.E.; Goodman, W.G.; Tobe, S.S. Biosynthetic pathway of insect juvenile hormone III in cell suspension cultures of the sedge Cyperus iria (2001), Plant Physiol., 127, 584-593.
[Rivera-Perez 2013a] Rivera-Perez, C.; Nouzova, M.; Clifton, M.E.; Garcia, E.M.; Leblanc, E.; Noriega, F.G. Aldehyde dehydrogenase 3 converts farnesal into farnesoic acid in the corpora allata of mosquitoes (2013), Insect Biochem. Mol. Biol., 43, 675-682.
[Seman-Kamarulzaman 2016] Seman-Kamarulzaman, A.; Mohamed-Hussein, Z.; Ng, C.; Hassan, M. Novel NAD+-farnesal dehydrogenase from Polygonum minus leaves. Purification and characterization of enzyme in juvenile hormone III biosynthetic pathway in plant (2016), PLoS ONE, 11, e0161707.
[Rivera-Perez 2013b] Rivera-Perez, C.; Nouzova, M.; Clifton, M.E.; Garcia, E.M.; LeBlanc, E.; Noriega, F.G. Aldehyde dehydrogenase 3 converts farnesal into farnesoic acid in the corpora allata of mosquitoes (2013), Insect Biochem. Mol. Biol., 43, 675-682 .